EC 1.6.3.3, NADH oxidase (H2O2-forming) (SABIO-RK enzyme)
Other names: H2O2-forming NADH oxidase

Reactions measured:
- NADH + H+ + O2 <-> NAD+ + H2O2